Automatic matches of the figure's words to Homo sapiens gene names (unchecked): DGCR8, DROSHA, AGO2

Caption: Schematic representation of the canonical miRNA pathway showing nuclear and cytoplasmic processing stepsmiRNA genes are transcribed by RNA polymerase II into pri-miRNAs, which are processed by Drosha-DGCR8 into pre-miRNAs and exported to the cytoplasm via Exportin-5. Dicer processes pre-miRNAs into duplexes, from which the guide strand is loaded into the RISC complex with Ago2 to mediate translation repression or mRNA degradation. Created in https://BioRender.com
Paper: The impact of ncRNAs on type 2 diabetes: A comprehensive review covering molecular mechanisms to clinical applications. Ikhanjal Mohamed Amine, et al. Mol Ther Nucleic Acids. 2025 Sep 09;36(3). PMC12329536, F2
Pathway figure: Impact of ncRNAs on type 2 diabetes: A comprehensive review covering molecular mechanisms to clinical applications
